MNXR163515: reduced coenzyme F420:methanophenazine oxidoreductase

Reaction: coenzyme gamma-F420-2 (MNXM1364225) + dihydromethanophenazine (MNXM2014) = 1,5-dihydrocoenzyme F420 (MNXM1370084) + methanophenazine (MNXM1933)
Mass and charge balanced.
Compounds:
- coenzyme gamma-F420-2 (MNXM1364225; chebi:16848), C29H36N5O18P, charge 0, SMILES C[C@H](OP(=O)(O)OC[C@@H](O)[C@@H](O)[C@@H](O)CN1C2=CC(O)=CC=C2C=C2C(=O)NC(=O)N=C21)C(=O)N[C@@H](CCC(=O)N[C@@H](CCC(=O)O)C(=O)O)C(=O)O
- dihydromethanophenazine (MNXM2014; chebi:50375), C37H52N2O, charge 0, SMILES CC(C)=CCC/C(C)=C/CC/C(C)=C/CC/C(C)=C/CCC(C)CCOC1=CC2=C(C=C1)NC1=CC=CC=C1N2
- 1,5-dihydrocoenzyme F420 (MNXM1370084; chebi:15823), C29H38N5O18P, charge 0, SMILES C[C@H](OP(=O)(O)OC[C@@H](O)[C@@H](O)[C@@H](O)CN1C2=C(C=CC(O)=C2)CC2=C1NC(=O)NC2=O)C(=O)N[C@@H](CCC(=O)N[C@@H](CCC(=O)O)C(=O)O)C(=O)O
- methanophenazine (MNXM1933; chebi:29118), C37H50N2O, charge 0, SMILES CC(C)=CCC/C(C)=C/CC/C(C)=C/CC/C(C)=C/CCC(C)CCOC1=CC2=NC3=CC=CC=C3N=C2C=C1
EC numbers: 1.5.98.3 (coenzyme F420:methanophenazine dehydrogenase)

The same reaction in each source database:
- KEGG R11874 (reduced coenzyme F420:methanophenazine oxidoreductase): Reduced coenzyme F420 + Methanophenazine <=> Coenzyme F420 + Dihydromethanophenazine
